Protein: Klc1 (kinesin light chain 1)
Species: Mus musculus
Database: PhosphoSitePlus regulatory sites
Protein type: Microtubule-binding; Motor
UniProt: O88447

Modified sites with a known effect (2):
- S459 phosphorylation: YKACKVDsPTVTTTL | function: molecular association, regulation | protein binding: CLSTN1 (disrupted) | PMID 21385839
- T465 phosphorylation: DSPTVTTtLKNLGAL | domain TPR_10 | function: molecular association, regulation | protein binding: JIP1 (disrupted) | note: regulates the velocity of transport of APP by kinesin-1 by modulating its interaction with JIP1 | PMID 29093025
